Methanogenesis: FeS-centers of hydrogenases, Fmd, Fwd, Hdr and ferredoxins synthesis in Methanothermobacter thermautotrophicus str. Delta H
Subsystem of Casini2022 - genome scale metabolic model (iMTD22IC) of Methanothermobacter thermautotrophicus Delta H (BioModels MODEL2211290001), a genome-scale metabolic model of Methanothermobacter thermautotrophicus str. Delta H. It holds 1 reaction and 1 gene.

1. cds: Cysteine desulfurase, EC 2.8.1.7
   Enzyme-cysteine + L-Cysteine ⇌ Enzyme-S-sulfanylcysteine + L-Alanine  (cytosol)
   Genes: ISG35_06625